# Acvr2b+Tgfbr1
Organism: Mus musculus

Ligands in cell-cell communication lists:
- Gdf11 (Growth/differentiation factor 11): listed by LIANA mouse consensus
- Mstn (Growth/differentiation factor 8): listed by LIANA mouse consensus